Organism: Homo sapiens

Regulation collected from pathway and interaction resources:
- SIRT3 (NAD-dependent protein deacetylase sirtuin-3, mitochondrial) activates [this gene product] [ACSN, HINT, Wang; PMID 16788062, 16790548, 19535340, 23840057, 24211137, 29184120, 29198988]
- MYC (Myc proto-oncogene protein) inhibits [this gene product] [SPIKE; PMID 17093053]
- FOXP3 (Forkhead box protein P3) regulates transcription of [this gene product] [HTRIdb; PMID 20554955]
- Binding partners, no direction known: VAC14 [HuRI, IntAct; PMID 25416956, 32296183]

Intercellular roles and location: intracellular, transmembrane

Target: ACSS1
Identifier: Q9NUB1
Protein name: Acetyl-coenzyme A synthetase 2-like, mitochondrial